RHEA:13581: UDP-N-acetylglucosamine--lysosomal-enzyme N-acetylglucosaminephosphotransferase

Enzyme classification: EC 2.7.8.17, UDP-N-acetylglucosamine--lysosomal-enzyme N-acetylglucosaminephosphotransferase
Equation: N(4)-[alpha-D-mannosyl-(1->2)-alpha-D-mannosyl-(glycan)]-L-asparaginyl-[protein] + UDP-N-acetyl-alpha-D-glucosamine = N(4)-[6-(N-acetyl-alpha-D-glucosaminyl-1-phospho)-alpha-D-mannosyl-(1->2)-alpha-D-mannosyl-(glycan)]-L-asparaginyl-[protein] + UMP + H(+)
Left side:
- N(4)-[alpha-D-mannosyl-(1->2)-alpha-D-mannosyl-(glycan)]-L-asparaginyl-[protein]: GENERIC:14507; reactive part N(4)-[alpha-D-mannosyl-(1->2)-alpha-D-mannosyl-glycan]-L-asparagine residue (CHEBI:140357)
- UDP-N-acetyl-alpha-D-glucosamine [UDP-N-acetyl-α-D-glucosamine(2−)]: CHEBI:57705; formula C17H25N3O17P2, charge -2; SMILES CC(=O)N[C@H]1[C@@H](OP(=O)([O-])OP(=O)([O-])OC[C@H]2O[C@@H](n3ccc(=O)[nH]c3=O)[C@H](O)[C@@H]2O)O[C@H](CO)[C@@H](O)[C@@H]1O
Right side:
- N(4)-[6-(N-acetyl-alpha-D-glucosaminyl-1-phospho)-alpha-D-mannosyl-(1->2)-alpha-D-mannosyl-(glycan)]-L-asparaginyl-[protein]: GENERIC:14508; reactive part N(4)-[6-(N-acetyl-alpha-D-glucosaminyl-1-phospho)-alpha-D-mannosyl-(1->2)-alpha-D-mannosyl-glycan]-L-asparagine residue (CHEBI:140369)
- UMP [uridine 5'-monophosphate(2−)]: CHEBI:57865; formula C9H11N2O9P, charge -2; SMILES O=c1ccn([C@@H]2O[C@H](COP(=O)([O-])[O-])[C@@H](O)[C@H]2O)c(=O)[nH]1
- H(+) [hydron]: CHEBI:15378; formula H, charge 1; SMILES [H+]
Reaction SMILES (left to right): *N[C@@H](CC(=O)N*O[C@H]1O[C@H](CO)[C@@H](O)[C@H](O)[C@@H]1O[C@H]1O[C@H](CO)[C@H](O)[C@H](O)[C@H]1O)C(*)=O.CC(=O)N[C@H]1[C@@H](OP(=O)([O-])OP(=O)([O-])OC[C@H]2O[C@@H](N3C=CC(=O)NC3=O)[C@H](O)[C@@H]2O)O[C@H](CO)[C@@H](O)[C@@H]1O>>*N[C@@H](CC(=O)N*O[C@H]1O[C@H](CO)[C@@H](O)[C@H](O)[C@@H]1O[C@H]1O[C@H](COP(=O)([O-])O[C@H]2O[C@H](CO)[C@@H](O)[C@H](O)[C@H]2NC(C)=O)[C@H](O)[C@H](O)[C@H]1O)C(*)=O.O=C1C=CN([C@@H]2O[C@H](COP(=O)([O-])[O-])[C@@H](O)[C@H]2O)C(=O)N1.[H+]
Status: approved, chemically balanced.
Gene Ontology function: GO:0003976 UDP-N-acetylglucosamine-lysosomal-enzyme N-acetylglucosaminephosphotransferase activity
Cross-references: MetaCyc 2.7.8.17-RXN; KEGG R04291

Enzymes curated in Swiss-Prot (3 proteins, 3 organisms):
- Homo sapiens (Human): GNPTAB, N-acetylglucosamine-1-phosphotransferase subunits alpha/beta (Q3T906; experimental; PMID:19955174)
- Danio rerio (Zebrafish) (Brachydanio rerio): gnptab, N-acetylglucosamine-1-phosphotransferase subunits alpha/beta (Q5RGJ8; by similarity)
- Mus musculus (Mouse): Gnptab, N-acetylglucosamine-1-phosphotransferase subunits alpha/beta (Q69ZN6; by similarity)

Literature: PMID:6260788, PMID:6452459, PMID:19955174, PMID:6288715, PMID:6457829
